MNXR116810: RXN-11258.c

Reaction: spermidine (MNXM124) + 3 (E)-caffeoyl-CoA (MNXM1369521) = N(1),N(5),N(10)-tris[(E)-caffeoyl]spermidine (MNXM1370654) + 3 H(+) (MNXM1) + 3 CoA (MNXM727276)
Mass and charge balanced.
Compounds:
- spermidine (MNXM124; chebi:57834), C7H22N3, charge 3, SMILES [NH3+]CCCC[NH2+]CCC[NH3+]
- (E)-caffeoyl-CoA (MNXM1369521; chebi:87136), C30H38N7O19P3S, charge -4, SMILES CC(C)(COP(=O)([O-])OP(=O)([O-])OC[C@H]1O[C@@H](N2C=NC3=C2N=CN=C3N)[C@H](O)[C@@H]1OP(=O)([O-])[O-])[C@@H](O)C(=O)NCCC(=O)NCCSC(=O)/C=C/C1=CC=C(O)C(O)=C1
- N(1),N(5),N(10)-tris[(E)-caffeoyl]spermidine (MNXM1370654; chebi:232324), C34H37N3O9, charge 0, SMILES O=C(/C=C/C1=CC(O)=C(O)C=C1)NCCCCN(CCCNC(=O)/C=C/C1=CC(O)=C(O)C=C1)C(=O)/C=C/C1=CC=C(O)C(O)=C1
- H(+) (MNXM1; mnx:PROTON), H, charge 1, SMILES [H+]
- CoA (MNXM727276; chebi:57287), C21H32N7O16P3S, charge -4, SMILES CC(C)(COP(=O)([O-])OP(=O)([O-])OC[C@H]1O[C@@H](N2C=NC3=C2N=CN=C3N)[C@H](O)[C@@H]1OP(=O)([O-])[O-])[C@@H](O)C(=O)NCCC(=O)NCCS
EC numbers: 2.3.1.-; 2.3.1.M34

The same reaction in each source database:
- MetaCyc RXN-11258: 3 (E)-caffeoyl-CoA + spermidine => 3 coenzyme A + tricaffeoyl spermidine + 3 H+
- ModelSEED rxn21583 (RXN-11258.c): Spermidine + 3 Caffeoyl-CoA = 3 CoA + 3 H+ + N1,N5,N10-Tricaffeoyl spermidine
